MNXR183404: GDP-beta-L-fucose:beta-D-Gal-(1->3)-alpha-D-GalNAc-(1->3)-alpha-D-GalNAc-diphospho-ditrans,octacis-undecaprenol alpha-1,2-fucosyltransferase

Reaction: GDP + alpha-L-Fuc-(1->2)-beta-D-Gal-(1->3)-alpha-D-GalNAc-(1->3)-alpha-D-GalNAc-di-trans,octa-cis-undecaprenyl diphosphate + H(+) = GDP-L-fucose + beta-D-Gal-(1->3)-alpha-D-GalNAc-(1->3)-alpha-D-GalNAc-di-trans,octa-cis-undecaprenyl diphosphate
Mass and charge balanced.
EC numbers: 2.4.1.308 (GDP-Fuc:beta-D-Gal-1,3-alpha-D-GalNAc-1,3-alpha-GalNAc-diphosphoundecaprenol alpha-1,2-fucosyltransferase)

The same reaction in each source database:
- ModelSEED rxn40236 (GDP-beta-L-fucose:beta-D-Gal-(1->3)-alpha-D-GalNAc-(1->3)-alpha-D-GalNAc-diphospho-ditrans,octacis-undecaprenol alpha-1,2-fucosyltransferase): GDP-L-fucose + beta-D-Gal-(1->3)-alpha-D-GalNAc-(1->3)-alpha-D-GalNAc-diphospho-ditrans,octacis-undecaprenol = GDP + alpha-L-Fuc-(1->2)-beta-D-Gal-(1->3)-alpha-D-GalNAc-(1->3)-alpha-D-GalNAc-diphospho-ditrans,octacis-undecaprenol
